MNXR205044: reaction in the MetaNetX namespace

Reaction: linoelaidic acid (MNXM1108070) + CoA (MNXM727276) = linoelaidyl coenzyme A (MNXM1560664) + H2O (WATER)
Mass and charge balanced.
Compounds:
- linoelaidic acid (MNXM1108070; chebi:75108), C18H32O2, charge 0, SMILES CCCCC/C=C/C/C=C/CCCCCCCC(=O)O
- CoA (MNXM727276; chebi:57287), C21H32N7O16P3S, charge -4, SMILES CC(C)(COP(=O)([O-])OP(=O)([O-])OC[C@H]1O[C@@H](N2C=NC3=C2N=CN=C3N)[C@H](O)[C@@H]1OP(=O)([O-])[O-])[C@@H](O)C(=O)NCCC(=O)NCCS
- linoelaidyl coenzyme A (MNXM1560664; vmhM:lneldccoa), C39H62N7O17P3S, charge -4, SMILES CCCCCC=CCC=CCCCCCCCC(=O)SCCN=C([O-])CCN=C([O-])C(O)C(C)(C)COP(=O)(O)OP(=O)(O)OCC1OC(N2C=NC3=C(N)N=CN=C32)C(O)C1OP(=O)([O-])[O-]
- H2O (WATER; mnx:WATER), H2O, charge 0, SMILES [H]O[H]

The same reaction in each source database:
- VMH HMR_0276: Water + linoelaidyl coenzyme A => h + Coenzyme A + linoelaidic acid (all trans C18:2)
